Organism: Homo sapiens
Type: enzyme
EC: 2.3.2.27
General function: Involved in zinc ion binding
Specific function: E3 ubiquitin-protein ligase. Together with NLK, involved in the ubiquitination and degradation of TCF/LEF. Also exhibits auto-ubiquitination activity in combination with UBE2K. May act as a negative regulator in the Wnt/beta-catenin-mediated signaling pathway
Domains: zf-MIZ (PF02891)

Associated metabolites:
Adenosine monophosphate; Pyrophosphate; Adenosine triphosphate; Phosphate

Gene Ontology:
Component: intracellular; cell part
Function: cation binding; protein binding; ion binding; metal ion binding; binding; transition metal ion binding; zinc ion binding

References:
PMID 14702039, PMID 15489334, PMID 19413330, PMID 17525332, PMID 17974005, PMID 16714285

Protein: E3 ubiquitin-protein ligase RNF138 (gene RNF138, UniProt Q8WVD3, HMDBP11561, locus 18q12.1); also called NLK-associated RING finger protein, Nemo-like kinase-associated RING finger protein, RING finger protein 138, hNARF